MNXR199396: methoxylated aromatic compound--corrinoid protein Co-methyltransferase

Reaction: syringate (MNXM12975) + a [Co(I) methoxylated-aromatic-compound-specific corrinoid protein] (MNXM1562799) + H(+) (MNXM1) = a [methyl-Co(III) methoxylated-aromatic-compound-specific corrinoid protein] (MNXM1561000) + 3-O-methylgallate (MNXM2329)
Mass and charge balanced.
EC numbers: 2.1.1.382 (methoxylated aromatic compound--corrinoid protein Co-methyltransferase)

The same reaction in each source database:
- MetaCyc RXN-22572: syringate + a [Co(I) methoxylated-aromatic-compound-specific corrinoid protein] + H+ => 3-O-methylgallate + a [methyl-Co(III) methoxylated-aromatic-compound-specific corrinoid protein]
